Reaction: PMF [side 1] + D-galactose [side 1] = PMF [side 2] + aldehydo-D-galactose [side 2]
Mass and charge balanced. Transport between compartments.
Compounds:
- PMF (MNXM01; mnx:PMF), H, charge 1, SMILES [H+]
- D-galactose (MNXM1108176; chebi:4139), C6H12O6, charge 0, SMILES OC[C@H]1OC(O)[C@H](O)[C@@H](O)[C@H]1O
- aldehydo-D-galactose (MNXM162496; chebi:17118), C6H12O6, charge 0, SMILES O=C[C@H](O)[C@@H](O)[C@@H](O)[C@H](O)CO

The same reaction in each source database:
- ModelSEED: H+ [outside] + Galactose [outside] = H+ [inside] + Galactose [inside]

Names: rbs_302

Source identifiers: ModelSEED rxn11099
MetaNetX MNXR136478
